KLF4 (Homo sapiens): relations recorded in PhosphoSitePlus

KLF4 has its phosphorylation controlled by PLK1 [PMID 23186163, 31281496].